Curated chemical-gene interactions, Comparative Toxicogenomics Database
Organism: Mus musculus

Effects on cell and tissue processes:
- the compound results in increased negative regulation of T cell extravasation, in Blood (PMID 37531992)
- the compound results in increased positive regulation of monocyte extravasation, in Blood (PMID 37531992)
- the compound results in increased positive regulation of neutrophil extravasation, in Blood (PMID 37531992)

Compound: 2-acetyl-4(5)-tetrahydroxybutylimidazole (MeSH C049929)
